Regulon: PedR regulon
Species: Synechococcus sp. PCC 7002
Database: RegPrecise 3
Biological process: Photosynthesis; Carbon fixation
Effector: Trx, thioredoxin protein
Regulator family: LuxR
Regulator locus tag: SYNPCC7002_A0641
Regulog: PedR - Cyanobacteria
Regulator type: Transcription factor
Regulation mode: repressor (activator)
Size: 5 genes in 5 operons
Method: comparative genomics reconstruction; positions are relative to the first gene's start codon

Regulated operons:
Operon pedR
  Site: AAGAAAGTTTATCT at -257 (score 3.7)
  pedR (SYNPCC7002_A0641): Thioredoxin status sensitive transcription regulator, LuxR family
Operon slr1957
  Site: AAGTAATTATACCC at -217 (score 5)
  slr1957 (SYNPCC7002_A1219): Conserved hypothetical protein
Operon chlB
  Site: GAGTAAAAATACCT at -14 (score 4.6)
  chlB (SYNPCC7002_A1652): Light-independent protochlorophyllide reductase subunit B
Operon ndhD
  Site: AAGTATTTTTTCCT at -20 (score 4.5)
  ndhD (SYNPCC7002_A1973): NADH dehydrogenase subunit
Operon sll0296
  Site: AAGCATAAATTCCC at -63 (score 4.1)
  sll0296 (SYNPCC7002_A1792): Conserved hypothetical protein
